MNXR155432: Cysteine desulfurase

Reaction: Thiamine biosynthesis intermediate 2 (MNXM1093236) + L-cysteine (MNXM738068) = L-alanine (MNXM1105732) + IscS with bound sulfur (MNXM146402)
Not balanced or not checked.

The same reaction in each source database:
- BiGG CYSDES (Cysteine desulfurase): L-Alanine + H+ + IscS with bound sulfur = L-Cysteine + Thiamine biosynthesis intermediate 2
- BiGG CYSDS_h (Cysteine desulfurase): H+ + L-Alanine + IscS with bound sulfur = L-Cysteine + Thiamine biosynthesis intermediate 2
